OptFlux repository model iLB1027: Cell Envelope Biosynthesis
Organism: an organism that the file does not name
19 reactions and 7 genes.
The model file names no subsystems; reactions are grouped by the subsystem or pathway that their identifiers have in BiGG, VMH, KEGG or MetaCyc, so a group may be only a fragment of its pathway.

1. 3-hydroxyacyl-[acyl-carrier-protein] dehydratase (n-C4:0), EC 4.2.1.58
   (2E)-butenoyl-[acyl-carrier protein] + H2O <=> (3R)-3-Hydroxybutanoyl-[acyl-carrier protein]  (chloroplast)
   Genes: G_302120 or G_311309

2. 3-oxoacyl-[acyl-carrier-protein] reductase (n-C4 0), EC 1.1.1.100
   H+ + Acetoacetyl-[acyl-carrier protein] + NADPH <=> (3R)-3-Hydroxybutanoyl-[acyl-carrier protein] + NADP+  (chloroplast)
   Genes: G_308273

3. 3-hydroxyacyl-[acyl-carrier-protein] dehydratase (n-C14:0), EC 2.3.1.-, 2.3.1.85, 2.3.1.86
   H2O + (2E)-tetradecenoyl-[acyl-carrier protein] <=> (3R)-3-Hydroxytetradecanoyl-[acyl-carrier protein]  (chloroplast)
   Genes: G_302120 or G_311309

4. 3-hydroxyacyl-[acyl-carrier-protein] dehydratase (n-C12:0), EC 2.3.1.-, 2.3.1.85, 2.3.1.86
   (2E)-dodecenoyl-[acyl-carrier protein] + H2O <=> 3-Hydroxydodecanoyl-[acyl carrier protein]  (chloroplast)
   Genes: G_302120 or G_311309

5. 3-oxoacyl-[acyl-carrier-protein] reductase (n-C12 0), EC 1.1.1.100, 2.3.1.-, 2.3.1.85
   3-oxo-dodecanoyl-[acyl carrier protein] + H+ + NADPH <=> 3-Hydroxydodecanoyl-[acyl carrier protein] + NADP+  (chloroplast)
   Genes: G_308273

6. 3-oxoacyl-[acyl-carrier-protein] reductase (n-C10 0), EC 1.1.1.100, 2.3.1.-, 2.3.1.85
   H+ + 3-oxo-decanoyl-[acyl carrier protein] + NADPH <=> (3R)-3-Hydroxydecanoyl-[acyl-carrier protein] + NADP+  (chloroplast)
   Genes: G_308273

7. 3-hydroxyacyl-[acyl-carrier-protein] dehydratase (n-C10:0), EC 2.3.1.-, 2.3.1.85, 2.3.1.86
   H2O + (2E)-decenoyl-[acyl-carrier protein] <=> (3R)-3-Hydroxydecanoyl-[acyl-carrier protein]  (chloroplast)
   Genes: G_302120 or G_311309

8. 3-oxoacyl-[acyl-carrier-protein] reductase (n-C18 0), EC 1.1.1.100
   H+ + 3-oxo-octadecanoyl-[acyl carrier protein] + NADPH => 3-Hydroxyoctadecanoyl-[acyl carrier protein] + NADP+  (chloroplast)
   Genes: G_308273

9. 3-hydroxyacyl-[acyl-carrier-protein] dehydratase (n-C18:0), EC 2.3.1.-, 4.2.1.-, 4.2.1.61
   3-Hydroxyoctadecanoyl-[acyl carrier protein] => (2E)-octadecenoyl-[acyl-carrier protein] + H2O  (chloroplast)
   Genes: G_302120 or G_311309

10. 3-oxoacyl-[acyl-carrier-protein] reductase (n-C14 0), EC 1.1.1.100, 2.3.1.-, 2.3.1.85
   3-oxo-tetradecanoyl-[acyl carrier protein] + H+ + NADPH => (3R)-3-Hydroxytetradecanoyl-[acyl-carrier protein] + NADP+  (chloroplast)
   Genes: G_308273

11. 3-oxoacyl-[acyl-carrier-protein] reductase (n-C16 0), EC 1.1.1.100, 2.3.1.-, 2.3.1.85
   H+ + 3-oxo-hexadecanoyl-[acyl carrier protein] + NADPH <=> (3R)-3-Hydroxypalmitoyl-[acyl-carrier protein] + NADP+  (chloroplast)
   Genes: G_308273

12. 3-hydroxyacyl-[acyl-carrier-protein] dehydratase (n-C16:0), EC 2.3.1.-, 2.3.1.85, 2.3.1.86
   H2O + (2E)-hexadecenoyl-[acyl-carrier protein] <=> (3R)-3-Hydroxypalmitoyl-[acyl-carrier protein]  (chloroplast)
   Genes: G_302120 or G_311309

13. 3-hydroxyacyl-[acyl-carrier-protein] dehydratase (n-C8:0), EC 2.3.1.-, 2.3.1.85, 2.3.1.86
   H2O + (2E)-octenoyl-[acyl-carrier protein] <=> (3R)-3-Hydroxyoctanoyl-[acyl-carrier protein]  (chloroplast)
   Genes: G_302120 or G_311309

14. 3-oxoacyl-[acyl-carrier-protein] reductase (n-C8 0), EC 1.1.1.100, 2.3.1.-, 2.3.1.85
   H+ + NADPH + 3-oxo-octanoyl-[acyl carrier protein] <=> (3R)-3-Hydroxyoctanoyl-[acyl-carrier protein] + NADP+  (chloroplast)
   Genes: G_308273

15. 3-oxoacyl-[acyl-carrier-protein] synthase ((11Z)-n-C18:1), EC 2.3.1.179
   (9Z)-hexadecenoyl-[acyl-carrier protein] + H+ + Malonyl-[acyl-carrier protein] => CO2 + Acyl-carrier protein + 3-oxo-cis-octadec-9-enoyl-[acyl-carrier-protein]  (chloroplast)
   Genes: G_304362 or G_309349

16. 3-hydroxyacyl-[acyl-carrier-protein] dehydratase (n-C6:0), EC 2.3.1.-, 2.3.1.85, 2.3.1.86
   (2E)-hexenoyl-[acyl-carrier protein] + H2O <=> 3-Hydroxyhexanoyl-[acyl carrier protein]  (chloroplast)
   Genes: G_302120 or G_311309

17. 3-oxoacyl-[acyl-carrier-protein] reductase (n-C6 0), EC 1.1.1.100, 2.3.1.-, 2.3.1.85
   H+ + 3-oxo-hexanoyl-[acyl carrier protein] + NADPH <=> 3-Hydroxyhexanoyl-[acyl carrier protein] + NADP+  (chloroplast)
   Genes: G_308273

18. Glutamine-fructose-6-phosphate transaminase, EC 2.6.1.16
   D-Fructose 6-phosphate + L-Glutamine => D-Glucosamine 6-phosphate + L-Glutamate  (cytoplasm)
   Genes: G_306735

19. GDP-D-mannose dehydratase, EC 4.2.1.47
   GDP-mannose => GDP-4-dehydro-6-deoxy-D-mannose + H2O  (cytoplasm)
   Genes: G_301349